FOXJ2 (forkhead box J2)
Homo sapiens, CollecTRI2

Regulator class: DNA-binding transcription factor
Content: signed links from curated resources and from text mining of abstracts (ExTRI2); counts in brackets are statements of an increase or a decrease

Activated targets (18):
- RAD51 (RAD51 recombinase): ExTRI2; PMID 27316861
- C4BPA (complement component 4 binding protein alpha): GOA; PMID 10777590
- FZR1 (fizzy and cell division cycle 20 related 1): ExTRI2; PMID 27316861
- FN1 (fibronectin 1): ExTRI2; PMID 36261186
- GJA1 (gap junction protein alpha 1): ExTRI2; PMID 34914223, 18726704
- SPATA22 (spermatogenesis associated 22): ExTRI2; PMID 27316861
- RAD18 (RAD18 E3 ubiquitin protein ligase): ExTRI2; PMID 27316861
- TEX15 (testis expressed 15, meiosis and synapsis associated): ExTRI2; PMID 27316861
- HSPA2 (heat shock protein family A (Hsp70) member 2): ExTRI2; PMID 27316861
- CDH1 (cadherin 1): ExTRI2 (6 up, 0 down); PMID 30206221, 25661068, 22441887, 36261186, 18726704, 33982790
- ZBTB16 (zinc finger and BTB domain containing 16): ExTRI2; PMID 27316861
- EIF4G3 (eukaryotic translation initiation factor 4 gamma 3): ExTRI2; PMID 27316861
- LAMP2 (lysosome associated membrane protein 2): ExTRI2 (3 up, 0 down); PMID 35908066
- JAG1 (jagged canonical Notch ligand 1): ExTRI2; PMID 36261186
- HES1 (hes family bHLH transcription factor 1): ExTRI2; PMID 36261186
- PGM1 (phosphoglucomutase 1): ExTRI2; PMID 30335765
- HSPA8 (heat shock protein family A (Hsp70) member 8): ExTRI2; PMID 35908066
- BRCA1 (BRCA1 DNA repair associated): ExTRI2; PMID 27316861

Repressed targets (3):
- CDH2 (cadherin 2): ExTRI2; PMID 36261186
- NOTCH1 (notch receptor 1): ExTRI2 (1 up, 1 down); PMID 27611107, 36261186
- VIM (vimentin): ExTRI2 (1 up, 1 down); PMID 25661068, 22441887, 36261186

Targets with no sign in the literature, given a positive sign by the database's default rules (9):
- TYRP1 (tyrosinase related protein 1): ExTRI2; PMID 31306558
- IDI1 (isopentenyl-diphosphate delta isomerase 1): ExTRI2; PMID 25451482
- NANOG (Nanog homeobox): ExTRI2; PMID 19477878
- HMGCR (3-hydroxy-3-methylglutaryl-CoA reductase): ExTRI2; PMID 25451482
- HMGCS1 (3-hydroxy-3-methylglutaryl-CoA synthase 1): ExTRI2; PMID 25451482
- SLIT3 (slit guidance ligand 3): ExTRI2; PMID 16211308
- HECTD1 (HECT domain E3 ubiquitin protein ligase 1): ExTRI2; PMID 33781347
- MC1R (melanocortin 1 receptor): ExTRI2; PMID 31306558
- DKK1 (dickkopf Wnt signaling pathway inhibitor 1): ExTRI2; PMID 15942669
